MNXR167892: reaction in the MetaNetX namespace

Reaction: 2 1-hexadecanoyl-sn-glycero-3-phosphocholine = sn-glycerol 3-phosphocholine + 1,2-dihexadecanoyl-sn-glycero-3-phosphocholine
Mass and charge balanced.

The same reaction in each source database:
- Rhea 40879: 2 1-hexadecanoyl-sn-glycero-3-phosphocholine = 1,2-dihexadecanoyl-sn-glycero-3-phosphocholine + sn-glycerol 3-phosphocholine
